MNXR204270: reaction in the MetaNetX namespace

Reaction: 5-phospho-alpha-D-ribose 1-diphosphate (MNXM1104453) + ATP (MNXM3) = diphosphate (MNXM11) + 1-(5-Phosphoribosyl)-ATP (MNXM1560728)
Mass and charge balanced.
Compounds:
- 5-phospho-alpha-D-ribose 1-diphosphate (MNXM1104453; chebi:58017), C5H8O14P3, charge -5, SMILES O=P([O-])([O-])OC[C@H]1O[C@H](OP(=O)([O-])OP(=O)([O-])[O-])[C@H](O)[C@@H]1O
- ATP (MNXM3; chebi:30616), C10H12N5O13P3, charge -4, SMILES NC1=NC=NC2=C1N=CN2[C@@H]1O[C@H](COP(=O)([O-])OP(=O)([O-])OP(=O)([O-])[O-])[C@@H](O)[C@H]1O
- diphosphate (MNXM11; chebi:33019), HO7P2, charge -3, SMILES [H]OP(=O)([O-])OP(=O)([O-])[O-]
- 1-(5-Phosphoribosyl)-ATP (MNXM1560728; vmhM:prbatp), C15H19N5O20P4, charge -6, SMILES [H]/N=C1/C2=C(N=CN1[C@@H]1O[C@H](COP(=O)([O-])[O-])[C@@H](O)[C@H]1O)N([C@@H]1O[C@H](COP(=O)([O-])OP(=O)([O-])OP(=O)([O-])[O-])[C@@H](O)[C@H]1O)C=N2

The same reaction in each source database:
- VMH ATPPRT: ATP + 5-Phospho-alpha-D-ribose 1-diphosphate => Diphosphate + 1-(5-Phosphoribosyl)-ATP
